Biosynthesis of kanamycin in Streptomyces kanamyceticus

Organism: Streptomyces kanamyceticus (NCBI taxon 1967)
Biosynthetic class: saccharide
Locus: AJ582817.3
Annotation: completeness unknown, quality questionable.

Compounds
- kanamycin: C18H36N4O11, 484.2381 Da; SMILES C1[C@H]([C@@H]([C@H]([C@@H]([C@H]1N)O[C@@H]2[C@@H]([C@H]([C@@H]([C@H](O2)CN)O)O)O)O)O[C@@H]3[C@@H]([C@H]([C@@H]([C@H](O3)CO)O)N)O)N; database ids pubchem:6032

Genes, in cluster order
- kanT (CAF60509.1): putative dehydrogenase. predicted role: biosynthetic, additional; domains ADH_N, ThiF, ADH_zinc_N
- kacT (CAF60511.1): conserved hypothetical protein
- kanS (CAF60512.1): putative ABC transporter sugar binding protein. predicted role: transport
- kanR (CAF60513.1): putative sugar ABC-transproter ATP-binding protein. predicted role: transport
- kanQ (CAF60514.1): putative sugar ABC-transproter transport permease. predicted role: transport
- kanP (CAF60515.1): putative O-methyltransferase. predicted role: biosynthetic, additional
- kacS (CAF60516.1): putative NAD synthase
- kacR (CAF60518.1): hypothetical protein
- kacQ (CAF60519.1): hypothetical protein
- kacP (CAF60520.1): conserved hypothetical protein. predicted role: other
- kanO (CAF60521.1): putative efflux protein. predicted role: transport
- kacO (CAF60522.1): conserved hypothetical protein. domain order Polyketide_cyc2
- kanN (CAF60524.1): putative membrane efflux protein
- kanM (CAF60525.1): kanamycin 6-acetyl transferase. predicted role: biosynthetic, additional
- kacN (CAF60526.1): hypothetical protein
- kacM (CAF60528.1): hypothetical protein
- kanL (CAF60529.1): putative transcriptional regulatory protein
- kanK (CAF60530.1): GntP-like protein. predicted role: biosynthetic; domain order PKS_ER
- kanJ (CAF60532.1): putative transport protein. predicted role: transport
- kacL (CAF60533.1): GntJ-like protein. predicted role: biosynthetic, additional; domain order Aminotran_3
- kanI (CAF60534.1): GntX like protein
- kanB (CAE46938.1): putative glutamine--scyllo-inosose aminotransferase. predicted role: biosynthetic; domain order Aminotran_1_2; EC 2.6.1.50
- kanA (CAE46939.1): 2-deoxy-scyllo-inosose synthase. predicted role: biosynthetic; domains DOIS, Fe-ADH, DHQ_synthase
- kanC (CAE46940.1): putative dehydrogenase kanC. predicted role: biosynthetic, additional
- kanE (CAE46941.1): putative glycosyl transferase kanE. predicted role: biosynthetic, additional; domains Glycos_transf_1
- kacA (CAE46942.1): hypothetical protein. predicted role: biosynthetic, additional; domains PIG-L
- kanD (CAE46943.1): putative glutamine--scyllo-inosose aminotransferase. predicted role: biosynthetic; domain order Aminotran_1_2
- kacB (CAE46944.1): hypothetical protein. predicted role: biosynthetic, additional; domains PhyH
- kacC (CAE46945.1): hypothetical protein
- kmr (CAE46946.1): 16s ribosomal RNA methylase. predicted role: resistance
- kanF (CAE46947.1): putative glycosyltransferase. predicted role: biosynthetic, additional; domains Glycos_transf_1
- kacD (CAE46948.1): putative GTPase
- kacE (CAE46949.1): hypothetical protein
- kacF (CAE46950.1): hypothetical protein
- kacG (CAE46951.1): putative oxidoreductase. predicted role: biosynthetic, additional
- kanG (CAE46952.2): putative regulatory protein. predicted role: regulatory
- kacH (CAE46953.1): putative crotonyl-CoA reductase. predicted role: biosynthetic; domain order PKS_ER
- kacI (CAE46954.1): hypothetical protein
- kacJ (CAE46955.1): hypothetical protein
- kacK (CAE46956.1): hypothetical protein

References: PMID 15313224